Reaction: 4-amino-2-methyl-5-(diphosphooxymethyl)pyrimidine (MNXM1101289) + H2O (WATER) = 4-amino-2-methyl-5-(phosphooxymethyl)pyrimidine (MNXM1104391) + H(+) (MNXM1) + phosphate (MNXM9)
Mass and charge balanced.
Compounds:
- 4-amino-2-methyl-5-(diphosphooxymethyl)pyrimidine (MNXM1101289; chebi:57841), C6H8N3O7P2, charge -3, SMILES CC1=NC(N)=C(COP(=O)([O-])OP(=O)([O-])[O-])C=N1
- H2O (WATER; mnx:WATER), H2O, charge 0, SMILES [H]O[H]
- 4-amino-2-methyl-5-(phosphooxymethyl)pyrimidine (MNXM1104391; chebi:58354), C6H8N3O4P, charge -2, SMILES CC1=NC(N)=C(COP(=O)([O-])[O-])C=N1
- H(+) (MNXM1; mnx:PROTON), H, charge 1, SMILES [H+]
- phosphate (MNXM9; chebi:43474), HO4P, charge -2, SMILES [H]OP(=O)([O-])[O-]

The same reaction in each source database:
- BiGG: 4-Amino-2-methyl-5-phosphomethylpyrimidine + H+ + Phosphate = 2-Methyl-4-amino-5-hydroxymethylpyrimidine diphosphate + H2O H2O
- MetaCyc: 4-amino-2-methyl-5-(diphosphooxymethyl)pyrimidine + H2O => H+ + 4-amino-2-methyl-5-(phosphooxymethyl)pyrimidine + phosphate
- Rhea: 4-amino-2-methyl-5-(diphosphooxymethyl)pyrimidine + H2O = 4-amino-2-methyl-5-(phosphooxymethyl)pyrimidine + phosphate + H(+)
- ModelSEED: H2O + 4-Amino-2-methyl-5-diphosphomethylpyrimidine = Phosphate + H+ + 4-Amino-5-phosphomethyl-2-methylpyrimidine

Names: 2-Methyl-4-amino-5-hydroxymethylpyrimidine diphosphatase; RXN0-3543.c
EC numbers: 3.6.1
Source identifiers: BiGG 2MAHMP, MetaCyc RXN0-3543, Rhea 27914, ModelSEED rxn07971
MetaNetX MNXR94806
